Pathway figure: Immunopathobiology of SARS-CoV-2 Infection
Paper: The Immunopathobiology of SARS-CoV-2 Infection. Milankumar Patel, et al. FEMS Microbiol Rev. 2021 Nov;45(6):fuab035. PMC8632753, F2

Caption: Viral induction of macrophage signaling pathways. SARS-CoV-2 infection of lung epithelial cells leads to induction of expression of CCL2 and CCL7 chemokines, which in turn, affect the release of a cascade of pro-inflammatory factors that include, but are not limited to, alveolar macrophage TNF-α and IL-6. This occurs in parallel with neutrophil chemoattractants, CXCL1 and CXCL2. CCL2 and CCL7 significantly increases the infiltration of leukocytes (macrophages and lymphocytes) with neutrophil accumulation. This leads to activation of macrophages and facilitates cell entry into alveoli through a leaky endothelium. In tandem, type I IFN responses are operative from alveolar epithelial cells leading to activation of the JAK-STAT pathway. This process increases transcription and translation of interferon-stimulated genes and additional inflammatory agents. NLRP3 inflammasome, formed due to infection, converts Pro IL-1β and Pro IL18 into IL-1β and IL-18, respectively, which work in autocrine fashion in both lymphocytes and macrophages. The cytokine GM-CSF further engages the JAK-STAT pathway serving to amplify the release of inflammatory molecules through the GMC receptor, and also by causing lymphocyte release of IFN-γ, TNF-α from activated NK cells and T cells. Phagocytosis of SARS-CoV-2 and oxidative stress causes signaling by TLR2, TLR4 to further drive synthesis of inflammatory molecules via NF-κB mediated protein kinase B signaling. Antibody bound SARS-CoV-2 also adds to this cascade by binding to Fc receptor binding and ITAM and spleen tyrosine kinase-based signaling (figure originally made in house by authors).
